SRF (serum response factor)
Homo sapiens, CollecTRI

Content: signed transcription factor to target gene interactions collected from curated and text-mined resources

Activated targets (102):
- ACTA1 (actin alpha 1, skeletal muscle): DoRothEA-A, NTNU curated, TRRUST; PMID 12760745, 15623502, 15933209, 8423791, 9571041
- ACTA2 (actin alpha 2, smooth muscle): ExTRI, HTRI, NTNU curated, Pavlidis2021, SIGNOR; PMID 12505862, 12530967, 14970199, 15269336, 15576380, 17303098, 18337547, 19269978, 19608972, 20016221, 20093628, 22461426 and 1 more
- ACTB (actin beta): DoRothEA-A, ExTRI, GEREDB, NTNU curated; PMID 15837932, 1762920, 18804439, 9571041
- ACTC1 (actin alpha cardiac muscle 1): DoRothEA-A, GOA, NTNU curated, Pavlidis2021; PMID 11969255, 15933209, 17468179, 8887666, 9571041
- ACTG1 (actin gamma 1): GEREDB (sign from the factor's usual mode); PMID 11784072
- ACTG2 (actin gamma 2, smooth muscle): ExTRI, GOA, NTNU curated; PMID 10993896, 12450213, 12890560, 16814806, 18296735, 18496575, 19797053, 24106278, 24802754, 9473329
- AKAP12 (A-kinase anchoring protein 12): ExTRI, NTNU curated; PMID 15590635
- ANK1 (ankyrin 1): Pavlidis2021 (sign from the factor's usual mode); PMID 20142475
- AR (androgen receptor): ExTRI, NTNU curated; PMID 8864062
- ARC (activity regulated cytoskeleton associated protein): ExTRI, NTNU curated (sign from the factor's usual mode); PMID 19193899, 20694003
- BARX2 (BARX homeobox 2): ExTRI, NTNU curated (sign from the factor's usual mode); PMID 12486129
- BCL2 (BCL2 apoptosis regulator): ExTRI, NTNU curated; PMID 15057274
- BIRC5 (baculoviral IAP repeat containing 5): GEREDB; PMID 20739623
- BMP10 (bone morphogenetic protein 10): ExTRI, NTNU curated; PMID 22996691
- BOK (BCL2 family apoptosis regulator BOK): ExTRI, NTNU curated (sign from the factor's usual mode); PMID 22185759
- CALCA (calcitonin related polypeptide alpha): ExTRI, NTNU curated (sign from the factor's usual mode); PMID 11983708
- CALD1 (caldesmon 1): ExTRI, NTNU curated; PMID 9446812
- CCN2 (cellular communication network factor 2): ExTRI, NTNU curated, Pavlidis2021; PMID 17215322
- CCND1 (cyclin D1): GEREDB; PMID 20811705
- CDH1 (cadherin 1): GEREDB (sign from the factor's usual mode); PMID 19082443
- CDH5 (cadherin 5): ExTRI, GEREDB, NTNU curated; PMID 18804439
- CDKN1A (cyclin dependent kinase inhibitor 1A): ExTRI, NTNU curated (sign from the factor's usual mode); PMID 16819512, 20068148
- CDKN2B (cyclin dependent kinase inhibitor 2B): ExTRI, NTNU curated (sign from the factor's usual mode); PMID 16819512
- CFTR (CF transmembrane conductance regulator): NTNU curated, TRRUST (sign from the factor's usual mode); PMID 16170155
- CKM (creatine kinase, M-type): ExTRI, NTNU curated; PMID 20404088, 8423791
- CNN1 (calponin 1): NTNU curated, SIGNOR; PMID 18805960, 21673106
- COL1A2 (collagen type I alpha 2 chain): ExTRI, NTNU curated (sign from the factor's usual mode); PMID 22049076
- CPT1B (carnitine palmitoyltransferase 1B): GEREDB (sign from the factor's usual mode); PMID 12611894
- CSRP1 (cysteine and glycine rich protein 1): ExTRI, NTNU curated; PMID 15917302
- CSRP2 (cysteine and glycine rich protein 2): ExTRI, NTNU curated (sign from the factor's usual mode); PMID 12791591
- CTSA (cathepsin A): ExTRI, NTNU curated (sign from the factor's usual mode); PMID 17670796
- CYLD (CYLD lysine 63 deubiquitinase): ExTRI, NTNU curated; PMID 21573132
- DMD (dystrophin): DoRothEA-A, ExTRI, NTNU curated, TRRUST; PMID 11259421, 9032300, 9571041
- EDN1 (endothelin 1): ExTRI, NTNU curated; PMID 23625963
- EGR1 (early growth response 1): DoRothEA-A, ExTRI, HTRI, NTNU curated, Pavlidis2021; PMID 10329706, 11739517, 12760745, 15449318, 16456537, 16497989, 17967787, 18446785
- EGR3 (early growth response 3): ExTRI, NTNU curated, Pavlidis2021; PMID 23318675
- FGFR3 (fibroblast growth factor receptor 3): ExTRI, NTNU curated (sign from the factor's usual mode); PMID 14563937
- FHL2 (four and a half LIM domains 2): ExTRI, NTNU curated, TRRUST; PMID 15610731, 17975004, 22456196
- FOS (Fos proto-oncogene, AP-1 transcription factor subunit): DoRothEA-A, ExTRI, GEREDB, HTRI, NTNU curated, TRRUST; PMID 10319327, 10330504, 10369679, 10642500, 10742173, 10777594, 10961986, 11846562, 11862715, 12231642, 12242287, 12760745 and 32 more
- FOSB (FosB proto-oncogene, AP-1 transcription factor subunit): ExTRI, GEREDB, NTNU curated, Pavlidis2021; PMID 10925151, 22649236
- FOSL1 (FOS like 1, AP-1 transcription factor subunit): TRRUST; PMID 15806162
- FXN (frataxin): ExTRI, NTNU curated, TRRUST; PMID 20808827
- GATA2 (GATA binding protein 2): ExTRI, NTNU curated; PMID 21699982
- GLIPR1 (GLI pathogenesis related 1): ExTRI, NTNU curated; PMID 21777672
- GSN (gelsolin): ExTRI, NTNU curated; PMID 15837932
- HMGXB4 (HMG-box containing 4): TRRUST (sign from the factor's usual mode); PMID 20511232
- HOPX (HOP homeobox): ExTRI, NTNU curated (sign from the factor's usual mode); PMID 19173292
- IGF1 (insulin like growth factor 1): ExTRI, NTNU curated (sign from the factor's usual mode); PMID 22434656
- IL2RA (interleukin 2 receptor subunit alpha): ExTRI, NTNU curated; PMID 7636248, 8455627
- INS (insulin): ExTRI, NTNU curated; PMID 21525490
- ITGA8 (integrin subunit alpha 8): ExTRI, NTNU curated; PMID 23142384
- ITGB1 (integrin subunit beta 1): ExTRI, NTNU curated (sign from the factor's usual mode); PMID 23148235
- IVL (involucrin): ExTRI, NTNU curated; PMID 20581838
- KCNMB1 (potassium calcium-activated channel subfamily M regulatory beta subunit 1): ExTRI, NTNU curated, Pavlidis2021; PMID 19801679
- KDM4A (lysine demethylase 4A): ExTRI, NTNU curated (sign from the factor's usual mode); PMID 21555854
- KLF2 (KLF transcription factor 2): GEREDB (sign from the factor's usual mode); PMID 19786564
- KPNA1 (karyopherin subunit alpha 1): TRRUST (sign from the factor's usual mode); PMID 21131446
- KPNB1 (karyopherin subunit beta 1): TRRUST (sign from the factor's usual mode); PMID 21131446
- LIMA1 (LIM domain and actin binding 1): ExTRI, NTNU curated (sign from the factor's usual mode); PMID 20236507
- LMO7 (LIM domain 7): TRRUST (sign from the factor's usual mode); PMID 21670154
- MCL1 (MCL1 apoptosis regulator, BCL2 family member): ExTRI, GEREDB, NTNU curated, TRRUST; PMID 21258408, 9880563
- MIR206 (microRNA 206): GEREDB (sign from the factor's usual mode); PMID 20655308
- MIR21 (microRNA 21): ExTRI (sign from the factor's usual mode); PMID 21303526
- MMP14 (matrix metallopeptidase 14): GEREDB, TRRUST; PMID 12654640
- MMP2 (matrix metallopeptidase 2): GEREDB, TRRUST; PMID 12654640
- MMP9 (matrix metallopeptidase 9): ExTRI, NTNU curated, TRRUST; PMID 19724058, 23508111
- MRTFA (myocardin related transcription factor A): ExTRI (sign from the factor's usual mode); PMID 12944485, 14970199, 23243284, 23625963, 24495796
- MYC (MYC proto-oncogene, bHLH transcription factor): GEREDB; PMID 20811705
- MYH1 (myosin heavy chain 1): NTNU curated (sign from the factor's usual mode); PMID 14970199, 18805960, 9529161
- MYH11 (myosin heavy chain 11): Pavlidis2021; PMID 20511232, 9529161
- MYH4 (myosin heavy chain 4): ExTRI, NTNU curated (sign from the factor's usual mode); PMID 21798083
- MYH7 (myosin heavy chain 7): GEREDB (sign from the factor's usual mode); PMID 15950986
- MYL2 (myosin light chain 2): ExTRI, NTNU curated; PMID 15492011
- MYL4 (myosin light chain 4): ExTRI, NTNU curated (sign from the factor's usual mode); PMID 7623850
- MYL9 (myosin light chain 9): TRRUST (sign from the factor's usual mode); PMID 19724058
- MYLK (myosin light chain kinase): ExTRI, NTNU curated, Pavlidis2021; PMID 10896677, 15550397, 16260603, 16407417, 16822834, 23946491, 9142867
- MYOD1 (myogenic differentiation 1): ExTRI, GEREDB, NTNU curated, Pavlidis2021; PMID 17377068, 23406902, 8744946, 9658178
- NPPA (natriuretic peptide A): ExTRI, NTNU curated; PMID 11158291, 16597624, 17468179, 9295358
- NR1H2 (nuclear receptor subfamily 1 group H member 2): ExTRI, NTNU curated; PMID 17626048
- NR1I3 (nuclear receptor subfamily 1 group I member 3): NTNU curated (sign from the factor's usual mode); PMID 8455631
- NR4A1 (nuclear receptor subfamily 4 group A member 1): ExTRI, NTNU curated; PMID 10772826
- OGA (O-GlcNAcase): ExTRI (sign from the factor's usual mode); PMID 19542562
- PFKFB3 (6-phosphofructo-2-kinase/fructose-2,6-biphosphatase 3): ExTRI, NTNU curated; PMID 23548149
- PLAU (plasminogen activator, urokinase): SIGNOR, TRRUST; PMID 15514113
- PLG (plasminogen): SIGNOR, TRRUST; PMID 15514113
- PPARGC1A (PPARG coactivator 1 alpha): ExTRI, NTNU curated (sign from the factor's usual mode); PMID 15310743
- PPP3CA (protein phosphatase 3 catalytic subunit alpha): NTNU curated, Pavlidis2021; PMID 19542562
- PRRX1 (paired related homeobox 1): TRRUST (sign from the factor's usual mode); PMID 18604245
- SAMD4A (sterile alpha motif domain containing 4A): TRRUST; PMID 16814806
- SLC2A1 (solute carrier family 2 member 1): ExTRI, NTNU curated (sign from the factor's usual mode); PMID 21846717
- SLC8A1 (solute carrier family 8 member A1): ExTRI, GEREDB, NTNU curated; PMID 10212268, 16966329
- SMN2 (survival of motor neuron 2, centromeric): TRRUST; PMID 15550677
- SMYD1 (SET and MYND domain containing 1): ExTRI, NTNU curated; PMID 19783823
- SNCA (synuclein alpha): NTNU curated (sign from the factor's usual mode); PMID 21699982
- SRF (serum response factor): ExTRI, NTNU curated; PMID 10330138, 10602487, 15531578, 17629633, 8663310, 9218459, 9473329, 9804789
- TAGLN (transgelin): ExTRI, NTNU curated, Pavlidis2021, SIGNOR, TRRUST; PMID 11279108, 11988486, 12023898, 12791591, 14654367, 14970199, 14975939, 15217807, 15242862, 16690609, 18805960, 19776005 and 5 more
- TNC (tenascin C): ExTRI, NTNU curated; PMID 21705668
- TPM2 (tropomyosin 2): NTNU curated (sign from the factor's usual mode); PMID 11359793
- TRPC6 (transient receptor potential cation channel subfamily C member 6): ExTRI, NTNU curated; PMID 23022034
- UBE2S (ubiquitin conjugating enzyme E2 S): TRRUST; PMID 18780286
- UCP1 (uncoupling protein 1): ExTRI, NTNU curated; PMID 18780286
- ZC3H12A (zinc finger CCCH-type containing 12A): ExTRI, NTNU curated, Pavlidis2021 (sign from the factor's usual mode); PMID 20137095

Repressed targets (5):
- SERPINE1 (serpin family E member 1): ExTRI, NTNU curated, SIGNOR, TRRUST; PMID 15514113, 16314510
- CREB1 (cAMP responsive element binding protein 1): GEREDB, TRRUST; PMID 1531519
- CTNNB1 (catenin beta 1): GEREDB; PMID 19082443
- NOS2 (nitric oxide synthase 2): ExTRI, GEREDB, NTNU curated; PMID 11502570
- TIMP3 (TIMP metallopeptidase inhibitor 3): GEREDB; PMID 12654640
